MNXR165180: reaction in the MetaNetX namespace

Reaction: Lanatoside C (MNXM59707) + an oxidized flavin (MNXM729100) + H2O (WATER) = a reduced flavin (MNXM728238) + O2 (MNXM735438) + lanatoside A (MNXM819582)
Not balanced or not checked.
Compounds:
- Lanatoside C (MNXM59707; keggC:C13470), C49H76O20, charge 0, SMILES CC(=O)O[C@H]1C[C@H](O[C@H]2[C@@H](O)C[C@H](O[C@H]3[C@@H](O)C[C@H](O[C@H]4CC[C@@]5(C)[C@H](CC[C@@H]6[C@@H]5C[C@@H](O)[C@]5(C)[C@@H](C7=CC(=O)OC7)CC[C@]65O)C4)O[C@@H]3C)O[C@@H]2C)O[C@H](C)[C@H]1O[C@@H]1O[C@H](CO)[C@@H](O)[C@H](O)[C@H]1O
- an oxidized flavin (MNXM729100; chebi:60531), C12H8N4O2*, charge -1, SMILES [*]N1C2=CC(C)=C(C)C=C2N=C2C(=O)[N-]C(=O)N=C21
- H2O (WATER; mnx:WATER), H2O, charge 0, SMILES [H]O[H]
- a reduced flavin (MNXM728238; chebi:62787), C12H11N4O2*, charge 0, SMILES [*]N1C2=CC(C)=C(C)C=C2NC2=C1NC(=O)NC2=O
- O2 (MNXM735438; chebi:15379), O2, charge 0, SMILES O=O
- lanatoside A (MNXM819582; metacycM:CPD-22613), C49H76O19, charge 0, SMILES CC(=O)O[C@H]1C[C@H](O[C@H]2[C@@H](O)C[C@H](O[C@H]3[C@@H](O)C[C@H](O[C@H]4CC[C@@]5(C)[C@H](CC[C@@H]6[C@@H]5CC[C@]5(C)[C@@H](C7=CC(=O)OC7)CC[C@]65O)C4)O[C@@H]3C)O[C@@H]2C)O[C@H](C)[C@H]1O[C@@H]1O[C@H](CO)[C@@H](O)[C@H](O)[C@H]1O
EC numbers: 1.14.14.M45

The same reaction in each source database:
- MetaCyc RXN-20972: lanatoside A + a reduced [NADPH-hemoprotein reductase] + dioxygen => lanatoside C + an oxidized [NADPH-hemoprotein reductase] + H2O
